alpha-D-Kdo-(2->4)-alpha-D-Kdo-(2->6)-dephospho-lipid A (H. pylori) (cpd46619) in ModelSEED biochemistry

formula C128H233N2O36P, charge -4, mass 2407.214; SMILES CCCCCCCCCCCCCCCCCC(=O)O[C@H](CCCCCCCCCCCCC)CC(=O)N[C@H]1[C@H](OC[C@H]2O[C@H](O)[C@H](NC(=O)C[C@H](O)CCCCCCCCCCCCCCC)[C@@H](OC(=O)C[C@H](O)CCCCCCCCCCCCC)[C@@H]2O)O[C@H](CO[C@]2(C(=O)[O-])C[C@@H](O[C@]3(C(=O)[O-])C[C@@H](O)[C@@H](O)[C@@H]([C@H](O)CO)O3)[C@@H](O)[C@@H]([C@H](O)CO)O2)[C@@H](OP(=O)([O-])[O-])[C@@H]1OC(=O)C[C@@H](CCCCCCCCCCCCCCC)OC(=O)CCCCCCCCCCCCC; InChIKey SNQCZLYWOFNGET-CHQCKWDCSA-J

MetaCyc CPD2DNV-8

Formed in:
- H2O + alpha-D-Kdo-(2->4)-alpha-D-Kdo-(2->6)-lipid A (H. pylori) <=> Phosphate + alpha-D-Kdo-(2->4)-alpha-D-Kdo-(2->6)-dephospho-lipid A (H. pylori) (rxn57360)
Consumed in:
- L-1-PHOSPHATIDYL-ETHANOLAMINE + alpha-D-Kdo-(2->4)-alpha-D-Kdo-(2->6)-dephospho-lipid A (H. pylori) <=> 1,2-Diacyl-sn-glycerol + alpha-D-Kdo-(2->4)-alpha-D-Kdo-(2->6)-1-PEtN-lipid A (H. pylori) (rxn59122)